Pathway figure: Dissecting tumor metabolic heterogeneity: Telomerase and large cell size metabolically define a sub-population of stem-like, mitochondrial-rich, cancer cells
Paper: Dissecting tumor metabolic heterogeneity: Telomerase and large cell size metabolically define a sub-population of stem-like, mitochondrial-rich, cancer cells. Rebecca Lamb, et al. Oncotarget. 2015 Sep 8;6(26):21892-21905. PMC4673134, F7
Text mining of the figure suggests these Homo sapiens genes: MTOR, LARGE1, PPARGC1B

Caption: Here, we used FACS analysis to begin to dissect metabolic heterogeneity in tumor cells. More specifically, we showed that anabolic stem-like cancer cells can be purified using hTERT-eGFP as a surrogate marker of telomerase activity. These eGFP-high cells showed increased stem cell activity (mammosphere formation), as well as functional increases in mitochondrial mass and activity. Further studies with unbiased label-free proteomics revealed the upregulation of mitochondrial proteins, glycolytic enzymes and EMT markers, as well as ribosome subunits and other components of the proteins synthesis machinery. These proteomic studies are consistent with, and support an anabolic stem-like cancer cell phenotype. Quantitatively similar results were obtained using large cell size to purify anabolic stem-like cancer cells. We speculate that high telomerase activity drives an increase in mitochondrial power, via positive regulation by PGC1-α/β. Moreover, we suggest that increased mTOR signaling may contribute to larger cell size, via increased protein synthesis. The PI3K/AKT/mTOR pathway is known to i) control cell size by positively regulating protein synthesis and ii) telomerase (hTERT) forms a physical complex with mTOR and can therefore regulate its activity. In summary, our results metabolically define a sub-population of stem-like, mitochondrial-rich, cancer cells, allowing us to understand the possible origins of metabolic heterogeneity in human tumors.
